Isopentenyl diphosphate biosynthesis via DXP pathway in Anaplasma marginale (strain St. Maries)

Class: Isoprenoid biosynthesis

Sub-pathway: isopentenyl diphosphate from 1-deoxy-D-xylulose 5-phosphate
Step 1 of 6: 1-deoxy-D-xylulose 5-phosphate reductoisomerase, gene dxr (AM743), UniProt Q5PAI9, EC 1.1.1.267
  1-deoxy-D-xylulose 5-phosphate + NADPH + H(+) => 2-C-methyl-D-erythritol 4-phosphate + NADP(+) [RHEA:13717]
  Cofactors: Mg(2+), Mn(2+)
  Function: Catalyzes the NADPH-dependent rearrangement and reduction of 1-deoxy-D-xylulose-5-phosphate (DXP) to 2-C-methyl-D-erythritol 4-phosphate (MEP).
  Evidence for the pathway: by sequence model
Step 3 of 6: 4-diphosphocytidyl-2-C-methyl-D-erythritol kinase, gene ispE (AM493), UniProt Q5PB05, EC 2.7.1.148
  4-CDP-2-C-methyl-D-erythritol + ATP = 4-CDP-2-C-methyl-D-erythritol 2-phosphate + ADP + H(+) [RHEA:18437]
  Evidence for the pathway: by sequence model
Step 4 of 6: 2-C-methyl-D-erythritol 2,4-cyclodiphosphate synthase, gene ispF (AM1356), UniProt Q5P993, EC 4.6.1.12
  4-CDP-2-C-methyl-D-erythritol 2-phosphate = 2-C-methyl-D-erythritol 2,4-cyclic diphosphate + CMP [RHEA:23864]
  Cofactors: a divalent metal cation
  Evidence for the pathway: by sequence model
Step 5 of 6: 4-hydroxy-3-methylbut-2-en-1-yl diphosphate synthase (flavodoxin), gene ispG (AM741), UniProt Q5PAJ1, EC 1.17.7.3
  (2E)-4-hydroxy-3-methylbut-2-enyl diphosphate + oxidized [flavodoxin] + H2O + 2 H(+) = 2-C-methyl-D-erythritol 2,4-cyclic diphosphate + reduced [flavodoxin] [RHEA:43604]
  Cofactors: [4Fe-4S] cluster
  Function: Converts 2C-methyl-D-erythritol 2,4-cyclodiphosphate (ME-2,4cPP) into 1-hydroxy-2-methyl-2-(E)-butenyl 4-diphosphate.
  Evidence for the pathway: by sequence model
Step 6 of 6: 4-hydroxy-3-methylbut-2-enyl diphosphate reductase, gene ispH (AM804), UniProt Q5PAE7, EC 1.17.7.4
  isopentenyl diphosphate + 2 oxidized [2Fe-2S]-[ferredoxin] + H2O = (2E)-4-hydroxy-3-methylbut-2-enyl diphosphate + 2 reduced [2Fe-2S]-[ferredoxin] + 2 H(+) [RHEA:24488]
  dimethylallyl diphosphate + 2 oxidized [2Fe-2S]-[ferredoxin] + H2O = (2E)-4-hydroxy-3-methylbut-2-enyl diphosphate + 2 reduced [2Fe-2S]-[ferredoxin] + 2 H(+) [RHEA:24825]
  Cofactors: [4Fe-4S] cluster
  Function: Catalyzes the conversion of 1-hydroxy-2-methyl-2-(E)-butenyl 4-diphosphate (HMBPP) into a mixture of isopentenyl diphosphate (IPP) and dimethylallyl diphosphate (DMAPP). Acts in the terminal step of the DOXP/MEP pathway for isoprenoid precursor biosynthesis.
  Evidence for the pathway: by sequence model
